# cupA gene regulator C, CgrC (cgrC, PA2126)

Organism: Pseudomonas aeruginosa PAO1
Location: Cytoplasmic
General function: cellular response to oxygen levels, cellular response to oxygen levels
Specific function: transcription regulatory region DNA binding, protein binding

## Gene Ontology
Function: transcription regulatory region DNA binding; protein binding
Process: cellular response to oxygen levels; cellular response to oxygen levels